7-hydroxyflavone
Homo sapiens, Comparative Toxicogenomics Database, MeSH C429845

7-hydroxyflavone results in decreased activity of protein:
- CYP1A1, CYP1A2, CYP3A4 (PMID 21053930)
- CYP2C19, CYP2C9 (PMID 29753067)
- AKR1C3 (PMID 19007764)
- CYP19A1 (PMID 15319488)
- SLC2A1 (PMID 14642735)

7-hydroxyflavone results in increased activity of protein:
- CYP3A4 (PMID 31756459)

Interactions in context:
- 7-hydroxyflavone binds to and results in decreased activity of AKR1C1 protein (PMID 16962702)
- 7-hydroxyflavone binds to and results in decreased activity of CYP1B1 protein (PMID 21053930)
- 7-hydroxyflavone inhibits the reaction [CYP2C9 protein results in increased hydroxylation of Flurbiprofen] (PMID 21053930)
- [7-hydroxyflavone results in increased activity of CYP3A4 protein] which results in increased metabolism of Midazolam (PMID 31756459)
- [[7-hydroxyflavone results in increased activity of CYP3A4 protein] which results in increased metabolism of Midazolam] which results in increased chemical synthesis of 1-hydroxymethylmidazolam (PMID 31756459)
- 7-hydroxyflavone inhibits the reaction [PKM protein results in increased metabolism of Phosphoenolpyruvate] (PMID 25388478)
- 7-hydroxyflavone inhibits the reaction [SLC2A1 protein affects the transport of Glucose] (PMID 14642735)
- UGT2B15 protein results in increased metabolism of 7-hydroxyflavone (PMID 7835232)

Effects on cell and tissue processes:
- 7-hydroxyflavone inhibits the reaction [IGF1 protein promotes the reaction [Estradiol results in increased cell population proliferation]], in MCF-7 Cells (PMID 17458902)
- 7-hydroxyflavone results in decreased cell population proliferation, in K562 Cells (PMID 25058688)
- 7-hydroxyflavone results in increased erythrocyte differentiation, in K562 Cells (PMID 25058688)
- [sodium arsenite affects heterocycle metabolic process] which results in increased abundance of 7-hydroxyflavone, in Hep G2 Cells (PMID 38734222)
